ATP1B1 (Homo sapiens): relations recorded in HumanCyc
These relations were computed from reaction records, so a cited paper may support only one of the underlying steps.

ATP1B1 catalyses a step that follows the step catalysed by HCN1 [PMID 2430951, 2477373, 2559024, 2838329, 8798450, 8918259 and 64 more]; HCN2 [PMID 2430951, 2477373, 2559024, 2838329, 8798450, 8918259 and 64 more]; HCN3 [PMID 2430951, 2477373, 2559024, 2838329, 8798450, 8918259 and 64 more]; HCN4 [PMID 2430951, 2477373, 2559024, 2838329, 8798450, 8918259 and 64 more]; KCNA7 [PMID 2430951, 2477373, 2559024, 2838329, 8798450, 8918259 and 64 more]; KCNAB2 [PMID 2430951, 2477373, 2559024, 2838329, 8798450, 8918259 and 64 more]; KCND1 [PMID 2430951, 2477373, 2559024, 2838329, 8798450, 8918259 and 64 more]; KCNH2 [PMID 2430951, 2477373, 2559024, 2838329, 8798450, 8918259 and 64 more]; KCNH4 [PMID 2430951, 2477373, 2559024, 2838329, 8798450, 8918259 and 64 more]; KCNK10 [PMID 2430951, 2477373, 2559024, 2838329, 8798450, 8918259 and 64 more]; KCNK16 [PMID 2430951, 2477373, 2559024, 2838329, 8798450, 8918259 and 64 more]; KCNK2 [PMID 2430951, 2477373, 2559024, 2838329, 8798450, 8918259 and 64 more]; KCNK6 [PMID 2430951, 2477373, 2559024, 2838329, 8798450, 8918259 and 64 more]; KCNN2 [PMID 2430951, 2477373, 2559024, 2838329, 8798450, 8918259 and 64 more]; KCNN4 [PMID 2430951, 2477373, 2559024, 2838329, 8798450, 8918259 and 64 more]; KCNQ1 [PMID 2430951, 2477373, 2559024, 2838329, 8798450, 8918259 and 64 more]; KCNQ2 [PMID 2430951, 2477373, 2559024, 2838329, 8798450, 8918259 and 64 more]; MFSD4B [PMID 1415574, 2430951, 2477373, 2559024, 2838329, 8798450 and 14 more]; NALCN [PMID 1309946, 1325650, 2430951, 2477373, 2559024, 2838329 and 51 more]; SCLT1; SCN10A [PMID 1309946, 1325650, 2430951, 2477373, 2559024, 2838329 and 51 more]; SCN11A [PMID 1309946, 1325650, 2430951, 2477373, 2559024, 2838329 and 51 more]; SCN1A [PMID 1309946, 1325650, 2430951, 2477373, 2559024, 2838329 and 51 more]; SCN1B [PMID 1309946, 1325650, 2430951, 2477373, 2559024, 2838329 and 51 more]; SCN2A [PMID 1309946, 1325650, 2430951, 2477373, 2559024, 2838329 and 51 more].
ATP1B1 catalyses a step that follows the step catalysed by SCN2B [PMID 1309946, 1325650, 2430951, 2477373, 2559024, 2838329 and 51 more]; SCN3A [PMID 1309946, 1325650, 2430951, 2477373, 2559024, 2838329 and 51 more]; SCN3B [PMID 1309946, 1325650, 2430951, 2477373, 2559024, 2838329 and 51 more]; SCN4A [PMID 1309946, 1325650, 2430951, 2477373, 2559024, 2838329 and 51 more]; SCN4B [PMID 1309946, 1325650, 2430951, 2477373, 2559024, 2838329 and 51 more]; SCN5A [PMID 1309946, 1325650, 2430951, 2477373, 2559024, 2838329 and 51 more]; SCN7A [PMID 1309946, 1325650, 2430951, 2477373, 2559024, 2838329 and 51 more]; SCN9A [PMID 1309946, 1325650, 2430951, 2477373, 2559024, 2838329 and 51 more]; SCNN1A [PMID 1309946, 1325650, 2430951, 2477373, 2559024, 2838329 and 51 more]; SCNN1B [PMID 1309946, 1325650, 2430951, 2477373, 2559024, 2838329 and 51 more]; SCNN1D [PMID 1309946, 1325650, 2430951, 2477373, 2559024, 2838329 and 51 more]; SCNN1G [PMID 1309946, 1325650, 2430951, 2477373, 2559024, 2838329 and 51 more]; SLC10A1 [PMID 2430951, 2477373, 2559024, 2838329, 8132774, 8798450 and 11 more]; SLC17A1 [PMID 2078500, 2430951, 2477373, 2559024, 2838329, 8288239 and 26 more]; SLC17A2 [PMID 8815811, 8833915, 9159180, 10456317, 12750889, 12759754 and 1 more]; SLC17A3 [PMID 8815811, 8833915, 9159180, 10456317, 12750889, 12759754 and 1 more]; SLC1A1 [PMID 2430951, 2477373, 2559024, 2838329, 7521911, 7791878 and 19 more]; SLC1A2 [PMID 2430951, 2477373, 2559024, 2838329, 7521911, 7791878 and 18 more]; SLC1A3 [PMID 2430951, 2477373, 2559024, 2838329, 7521911, 7791878 and 14 more]; SLC1A4 [PMID 8833915, 9159180, 10456317, 11824937, 14502423, 14530974]; SLC1A5 [PMID 8702519, 8833915, 9159180, 10456317, 14530974]; SLC1A6 [PMID 2430951, 2477373, 2559024, 2838329, 7521911, 7791878 and 18 more]; SLC20A1 [PMID 2078500, 2430951, 2477373, 2559024, 2838329, 8041748 and 28 more]; SLC20A2 [PMID 2078500, 2430951, 2477373, 2559024, 2838329, 8288239 and 21 more]; SLC23A1 [PMID 2430951, 2477373, 2559024, 2838329, 8798450, 8833915 and 18 more].
ATP1B1 catalyses a step that follows the step catalysed by SLC23A2 [PMID 2430951, 2477373, 2559024, 2838329, 8798450, 8918259 and 11 more]; SLC24A1 [PMID 2430951, 2477373, 2559024, 2838329, 8798450, 8918259 and 14 more]; SLC28A2 [PMID 2430951, 2477373, 2559024, 2838329, 8798450, 8833915 and 21 more]; SLC34A1 [PMID 2078500, 2430951, 2477373, 2559024, 2838329, 8288239 and 19 more]; SLC34A2 [PMID 2078500, 2430951, 2477373, 2559024, 2838329, 8288239 and 29 more]; SLC34A3 [PMID 2078500, 2430951, 2477373, 2559024, 2838329, 8288239 and 26 more]; SLC38A1 [PMID 1348489, 1376926, 2430951, 2477373, 2559024, 2838329 and 25 more]; SLC38A2 [PMID 1348489, 2430951, 2477373, 2559024, 2838329, 7534987 and 25 more]; SLC38A5 [PMID 2430951, 2477373, 2559024, 2838329, 8798450, 8833915 and 14 more]; SLC44A1; SLC4A10 [PMID 2430951, 2477373, 2559024, 2838329, 8798450, 8833915 and 13 more]; SLC4A11; SLC4A5 [PMID 11788353]; SLC4A8 [PMID 2430951, 2477373, 2559024, 2838329, 8798450, 8833915 and 14 more]; SLC5A1 [PMID 1372904, 1415574, 2430951, 2477373, 2490366, 2559024 and 35 more]; SLC5A10 [PMID 1372904, 1415574, 2430951, 2477373, 2559024, 2838329 and 20 more]; SLC5A11 [PMID 1372904, 2430951, 2477373, 2559024, 2838329, 7537337 and 19 more]; SLC5A2 [PMID 1372904, 1415574, 2430951, 2477373, 2559024, 2838329 and 24 more]; SLC5A3 [PMID 1372904, 1415574, 2430951, 2477373, 2490366, 2559024 and 30 more]; SLC5A4 [PMID 1415574, 2430951, 2477373, 2559024, 2838329, 8798450 and 14 more]; SLC5A5 [PMID 1372904, 2430951, 2477373, 2490366, 2559024, 2838329 and 25 more]; SLC5A7 [PMID 2430951, 2477373, 2559024, 2838329, 8798450, 8833915 and 13 more]; SLC5A9 [PMID 1372904, 1415574, 2430951, 2477373, 2559024, 2838329 and 24 more]; SLC6A1 [PMID 2387399, 2430951, 2477373, 2559024, 2838329, 7874447 and 15 more]; SLC6A11 [PMID 2387399, 2430951, 2477373, 2559024, 2838329, 7874447 and 17 more].
ATP1B1 catalyses a step that follows the step catalysed by SLC6A12 [PMID 2430951, 2477373, 2559024, 2838329, 7589472, 7945388 and 15 more]; SLC6A13 [PMID 2387399, 2430951, 2477373, 2559024, 2838329, 7874447 and 15 more]; SLC6A18 [PMID 19478081]; SLC6A2 [PMID 2008212, 2430951, 2477373, 2559024, 2838329, 8798450 and 13 more]; SLC6A3 [PMID 2430951, 2477373, 2559024, 2838329, 8798450, 8833915 and 12 more]; SLC6A4 [PMID 2430951, 2477373, 2559024, 2838329, 7681602, 8798450 and 14 more]; SLC6A5 [PMID 2430951, 2477373, 2559024, 2838329, 8183239, 8798450 and 14 more]; SLC6A6 [PMID 1324004, 2206910, 2430951, 2477373, 2559024, 2838329 and 18 more]; SLC6A7 [PMID 2430951, 2477373, 2559024, 2838329, 7651355, 7945388 and 14 more]; SLC6A8 [PMID 2430951, 2477373, 2559024, 2838329, 7945388, 7953292 and 14 more]; SLC6A9 [PMID 2430951, 2477373, 2559024, 2838329, 8183239, 8798450 and 10 more]; SLC8A3 [PMID 1374913, 2430951, 2477373, 2559024, 2838329, 8021246 and 12 more]; SLC9A1 [PMID 2430951, 2477373, 2536298, 2559024, 2581505, 2838329 and 20 more]; SLC9A2 [PMID 2430951, 2477373, 2536298, 2559024, 2581505, 2838329 and 20 more]; SLC9A3 [PMID 2430951, 2477373, 2536298, 2559024, 2581505, 2838329 and 20 more]; SLC9A4 [PMID 2430951, 2477373, 2536298, 2559024, 2581505, 2838329 and 20 more]; SLC9A5 [PMID 2430951, 2477373, 2536298, 2559024, 2838329, 7631746 and 12 more]; SLC9A6; SLC9A7 [PMID 8833915, 9159180, 10456317, 11279194, 15522866]; SLC9A8 [PMID 8833915, 9159180, 10456317, 11279194, 15522866]; SLC9A9; SLC9C1; SLC9C2 [PMID 2430951, 2477373, 2536298, 2559024, 2838329, 7631746 and 12 more].
ATP1B1 catalyses a step that precedes the step catalysed by HCN1 [PMID 2430951, 2477373, 2559024, 2838329, 8798450, 8918259 and 64 more]; HCN2 [PMID 2430951, 2477373, 2559024, 2838329, 8798450, 8918259 and 64 more]; HCN3 [PMID 2430951, 2477373, 2559024, 2838329, 8798450, 8918259 and 64 more]; HCN4 [PMID 2430951, 2477373, 2559024, 2838329, 8798450, 8918259 and 64 more]; KCNA7 [PMID 2430951, 2477373, 2559024, 2838329, 8798450, 8918259 and 64 more]; KCNAB2 [PMID 2430951, 2477373, 2559024, 2838329, 8798450, 8918259 and 64 more]; KCND1 [PMID 2430951, 2477373, 2559024, 2838329, 8798450, 8918259 and 64 more]; KCNH2 [PMID 2430951, 2477373, 2559024, 2838329, 8798450, 8918259 and 64 more]; KCNH4 [PMID 2430951, 2477373, 2559024, 2838329, 8798450, 8918259 and 64 more]; KCNK10 [PMID 2430951, 2477373, 2559024, 2838329, 8798450, 8918259 and 64 more]; KCNK16 [PMID 2430951, 2477373, 2559024, 2838329, 8798450, 8918259 and 64 more]; KCNK2 [PMID 2430951, 2477373, 2559024, 2838329, 8798450, 8918259 and 64 more]; KCNK6 [PMID 2430951, 2477373, 2559024, 2838329, 8798450, 8918259 and 64 more]; KCNN2 [PMID 2430951, 2477373, 2559024, 2838329, 8798450, 8918259 and 64 more]; KCNN4 [PMID 2430951, 2477373, 2559024, 2838329, 8798450, 8918259 and 64 more]; KCNQ1 [PMID 2430951, 2477373, 2559024, 2838329, 8798450, 8918259 and 64 more]; KCNQ2 [PMID 2430951, 2477373, 2559024, 2838329, 8798450, 8918259 and 64 more]; MFSD4B [PMID 1415574, 2430951, 2477373, 2559024, 2838329, 8798450 and 14 more]; NALCN [PMID 1309946, 1325650, 2430951, 2477373, 2559024, 2838329 and 51 more]; SCLT1; SCN10A [PMID 1309946, 1325650, 2430951, 2477373, 2559024, 2838329 and 51 more]; SCN11A [PMID 1309946, 1325650, 2430951, 2477373, 2559024, 2838329 and 51 more]; SCN1A [PMID 1309946, 1325650, 2430951, 2477373, 2559024, 2838329 and 51 more]; SCN1B [PMID 1309946, 1325650, 2430951, 2477373, 2559024, 2838329 and 51 more]; SCN2A [PMID 1309946, 1325650, 2430951, 2477373, 2559024, 2838329 and 51 more].
ATP1B1 catalyses a step that precedes the step catalysed by SCN2B [PMID 1309946, 1325650, 2430951, 2477373, 2559024, 2838329 and 51 more]; SCN3A [PMID 1309946, 1325650, 2430951, 2477373, 2559024, 2838329 and 51 more]; SCN3B [PMID 1309946, 1325650, 2430951, 2477373, 2559024, 2838329 and 51 more]; SCN4A [PMID 1309946, 1325650, 2430951, 2477373, 2559024, 2838329 and 51 more]; SCN4B [PMID 1309946, 1325650, 2430951, 2477373, 2559024, 2838329 and 51 more]; SCN5A [PMID 1309946, 1325650, 2430951, 2477373, 2559024, 2838329 and 51 more]; SCN7A [PMID 1309946, 1325650, 2430951, 2477373, 2559024, 2838329 and 51 more]; SCN9A [PMID 1309946, 1325650, 2430951, 2477373, 2559024, 2838329 and 51 more]; SCNN1A [PMID 1309946, 1325650, 2430951, 2477373, 2559024, 2838329 and 51 more]; SCNN1B [PMID 1309946, 1325650, 2430951, 2477373, 2559024, 2838329 and 51 more]; SCNN1D [PMID 1309946, 1325650, 2430951, 2477373, 2559024, 2838329 and 51 more]; SCNN1G [PMID 1309946, 1325650, 2430951, 2477373, 2559024, 2838329 and 51 more]; SLC10A1 [PMID 2430951, 2477373, 2559024, 2838329, 8132774, 8798450 and 11 more]; SLC17A1 [PMID 2078500, 2430951, 2477373, 2559024, 2838329, 8288239 and 26 more]; SLC17A2 [PMID 8815811, 8833915, 9159180, 10456317, 12750889, 12759754 and 1 more]; SLC17A3 [PMID 8815811, 8833915, 9159180, 10456317, 12750889, 12759754 and 1 more]; SLC1A1 [PMID 2430951, 2477373, 2559024, 2838329, 7521911, 7791878 and 22 more]; SLC1A2 [PMID 2430951, 2477373, 2559024, 2838329, 7521911, 7791878 and 18 more]; SLC1A3 [PMID 2430951, 2477373, 2559024, 2838329, 7521911, 7791878 and 15 more]; SLC1A4 [PMID 8833915, 9159180, 10456317, 11824937, 14502423, 14530974]; SLC1A5 [PMID 8702519, 8833915, 9159180, 10456317, 14530974]; SLC1A6 [PMID 2430951, 2477373, 2559024, 2838329, 7521911, 7791878 and 18 more]; SLC20A1 [PMID 2078500, 2430951, 2477373, 2559024, 2838329, 8041748 and 28 more]; SLC20A2 [PMID 2078500, 2430951, 2477373, 2559024, 2838329, 8288239 and 23 more]; SLC23A1 [PMID 2430951, 2477373, 2559024, 2838329, 8798450, 8833915 and 18 more].
ATP1B1 catalyses a step that precedes the step catalysed by SLC23A2 [PMID 2430951, 2477373, 2559024, 2838329, 8798450, 8918259 and 11 more]; SLC24A1 [PMID 2430951, 2477373, 2559024, 2838329, 8798450, 8918259 and 14 more]; SLC28A2 [PMID 2430951, 2477373, 2559024, 2838329, 8798450, 8833915 and 21 more]; SLC34A1 [PMID 2078500, 2430951, 2477373, 2559024, 2838329, 8288239 and 19 more]; SLC34A2 [PMID 2078500, 2430951, 2477373, 2559024, 2838329, 8288239 and 32 more]; SLC34A3 [PMID 2078500, 2430951, 2477373, 2559024, 2838329, 8288239 and 28 more]; SLC38A1 [PMID 1348489, 1376926, 2430951, 2477373, 2559024, 2838329 and 25 more]; SLC38A2 [PMID 1348489, 2430951, 2477373, 2559024, 2838329, 7534987 and 25 more]; SLC38A5 [PMID 2430951, 2477373, 2559024, 2838329, 8798450, 8833915 and 14 more]; SLC44A1; SLC4A10 [PMID 2430951, 2477373, 2559024, 2838329, 8798450, 8833915 and 13 more]; SLC4A11; SLC4A5 [PMID 11788353]; SLC4A8 [PMID 2430951, 2477373, 2559024, 2838329, 8798450, 8833915 and 14 more]; SLC5A1 [PMID 1372904, 1415574, 2430951, 2477373, 2490366, 2559024 and 37 more]; SLC5A10 [PMID 1372904, 1415574, 2430951, 2477373, 2559024, 2838329 and 20 more]; SLC5A11 [PMID 1372904, 2430951, 2477373, 2559024, 2838329, 7537337 and 19 more]; SLC5A2 [PMID 1372904, 1415574, 2430951, 2477373, 2559024, 2838329 and 25 more]; SLC5A3 [PMID 1372904, 1415574, 2430951, 2477373, 2490366, 2559024 and 30 more]; SLC5A4 [PMID 1415574, 2430951, 2477373, 2559024, 2838329, 8798450 and 14 more]; SLC5A5 [PMID 1372904, 2430951, 2477373, 2490366, 2559024, 2838329 and 28 more]; SLC5A7 [PMID 2430951, 2477373, 2559024, 2838329, 8798450, 8833915 and 14 more]; SLC5A9 [PMID 1372904, 1415574, 2430951, 2477373, 2559024, 2838329 and 24 more]; SLC6A1 [PMID 2387399, 2430951, 2477373, 2559024, 2838329, 7874447 and 15 more]; SLC6A11 [PMID 2387399, 2430951, 2477373, 2559024, 2838329, 7874447 and 17 more].
ATP1B1 catalyses a step that precedes the step catalysed by SLC6A12 [PMID 2430951, 2477373, 2559024, 2838329, 7589472, 7945388 and 15 more]; SLC6A13 [PMID 2387399, 2430951, 2477373, 2559024, 2838329, 7874447 and 15 more]; SLC6A18 [PMID 19478081]; SLC6A2 [PMID 2008212, 2430951, 2477373, 2559024, 2838329, 8798450 and 14 more]; SLC6A3 [PMID 2430951, 2477373, 2559024, 2838329, 8798450, 8833915 and 14 more]; SLC6A4 [PMID 2430951, 2477373, 2559024, 2838329, 7681602, 8798450 and 14 more]; SLC6A5 [PMID 2430951, 2477373, 2559024, 2838329, 8183239, 8798450 and 15 more]; SLC6A6 [PMID 1324004, 2206910, 2430951, 2477373, 2559024, 2838329 and 18 more]; SLC6A7 [PMID 2430951, 2477373, 2559024, 2838329, 7651355, 7945388 and 14 more]; SLC6A8 [PMID 2430951, 2477373, 2559024, 2838329, 7945388, 7953292 and 14 more]; SLC6A9 [PMID 2430951, 2477373, 2559024, 2838329, 8183239, 8798450 and 10 more]; SLC8A3 [PMID 1374913, 2430951, 2477373, 2559024, 2838329, 8021246 and 12 more]; SLC9A1 [PMID 2430951, 2477373, 2536298, 2559024, 2581505, 2838329 and 20 more]; SLC9A2 [PMID 2430951, 2477373, 2536298, 2559024, 2581505, 2838329 and 20 more]; SLC9A3 [PMID 2430951, 2477373, 2536298, 2559024, 2581505, 2838329 and 20 more]; SLC9A4 [PMID 2430951, 2477373, 2536298, 2559024, 2581505, 2838329 and 20 more]; SLC9A5 [PMID 2430951, 2477373, 2536298, 2559024, 2838329, 7631746 and 12 more]; SLC9A6; SLC9A7 [PMID 8833915, 9159180, 10456317, 11279194, 15522866]; SLC9A8 [PMID 8833915, 9159180, 10456317, 11279194, 15522866]; SLC9A9; SLC9C1 [PMID 2430951, 2477373, 2559024, 2838329, 8798450, 8918259 and 8 more]; SLC9C2 [PMID 2430951, 2477373, 2536298, 2559024, 2838329, 7631746 and 12 more].
ATP1B1 controls transport of the chemical potassium(1+) [PMID 2430951, 2477373, 2559024, 2838329, 8798450, 8833915 and 10 more]; sodium(1+) [PMID 2430951, 2477373, 2559024, 2838329, 8798450, 8918259 and 7 more].